Lipoteichoic acid biosynthesis in Streptococcus pyogenes serotype M28 (strain MGAS6180)

Class: Cell wall biogenesis

Member: D-alanine--D-alanyl carrier protein ligase, gene dltA (M28_Spy1054), UniProt Q48SZ3, EC 6.2.1.54
  holo-[D-alanyl-carrier protein] + D-alanine + ATP = D-alanyl-[D-alanyl-carrier protein] + AMP + diphosphate [RHEA:55132]
  Location: Cytoplasm
  Function: Catalyzes the first step in the D-alanylation of lipoteichoic acid (LTA), the activation of D-alanine and its transfer onto the D-alanyl carrier protein (Dcp) DltC. In an ATP-dependent two-step reaction, forms a high energy D-alanyl-AMP intermediate, followed by transfer of the D-alanyl residue as a thiol ester to the phosphopantheinyl prosthetic group of the Dcp. D-alanylation of LTA plays an important role in modulating the properties of the cell wall in Gram-positive bacteria, influencing the net charge of the cell wall.
  Evidence for the pathway: by sequence model
Member: D-alanyl carrier protein, gene dltC (M28_Spy1052), UniProt Q48SZ5
  Location: Cytoplasm
  Function: Carrier protein involved in the D-alanylation of lipoteichoic acid (LTA). The loading of thioester-linked D-alanine onto DltC is catalyzed by D-alanine--D-alanyl carrier protein ligase DltA. The DltC-carried D-alanyl group is further transferred to cell membrane phosphatidylglycerol (PG) by forming an ester bond, probably catalyzed by DltD. D-alanylation of LTA plays an important role in modulating the properties of the cell wall in Gram-positive bacteria, influencing the net charge of the cell wall.
  Evidence for the pathway: by sequence model
